Pathway: glycerophospholipid metabolism
Organism: Roseobacter denitrificans (strain ATCC 33942 / OCh 114) (Erythrobacter sp. (strain OCh 114)) (Roseobacter denitrificans)

Class: Membrane lipid metabolism

Member: Glycerol-3-phosphate dehydrogenase [NAD(P)+], gene gpsA (RD1_0469), UniProt Q16CW4, EC 1.1.1.94
  dihydroxyacetone phosphate + NADH + H(+) => sn-glycerol 3-phosphate + NAD(+) [RHEA:11092]
  dihydroxyacetone phosphate + NADPH + H(+) => sn-glycerol 3-phosphate + NADP(+) [RHEA:11096]
  Location: Cytoplasm
  Evidence for the pathway: by sequence model
